SBML model, repository BiGCAT-UM/imd-pathway-curation: WP4506
Converted automatically from a diagram. The converter did not recognize some arrows, so a reaction below may stand for an inhibition or another kind of link.

This pathway shows the tyrosine degradation pathway as presented in Edition 5, Chapter 21 of the book of Blau (ISBN 9783030677268); Ed.4 Ch.2. Disorders resulting from an enzyme defect are highlighted in pink. Red frames mark diagnostically important metabolites.
[ARROW:d02e1] Invalid interaction type "ARROW" as an output from reaction. [ARROW:bc1a8] Invalid interaction type "ARROW" as an output from reaction. [ARROW:a67a2] Invalid interaction type "ARROW" as an output from reaction. [ARROW:c6844] Invalid interaction type "ARROW" as an output from reaction. [ARROW:db829] Invalid interaction type "ARROW" as an output from reaction. [ARROW:ec36f] Invalid interaction type "ARROW" as an output from reaction. [Label:d442b] Label cannot be part of reaction. Tranforming to Unknown [Label:d03cc] Label cannot be part of reaction. Tranforming to Unknown [Label:cec3c] Label cannot be part of reaction. Tranforming to Unknown [Label:e0f80] Label cannot be part of reaction. Tranforming to Unknown [Label:b717a] Label cannot be part of reaction. Tranforming to Unknown [Label:e662a] Label cannot be part of reaction. Tranforming to Unknown [-:-] Miriam data (PUBMED: 31992763) for id2d081282 already exists. Ignoring... [-:-] Miriam data (PUBMED: 31992763) for id73a70182 already exists. Ignoring... [-:-] Miriam data (PUBMED: 20677779) for id6c8de097 already exists. Ignoring... [BiopaxReference:ac8] Publication type is not supported.

Compartments: Conversion (size 1); default (size 1)

Species
- TAL: symbol species_0; in default; initial 0; EC 4.3.1.25. PAL enzymes have side activity towards L-Tyr, mostly from fungi and monocotylic plants.
- Maleylacetoacetate: symbol species_1; in default; initial 0; CHEBI:17105. AKA 4-Maleylacetoacetate
- Succinylacetoacetate: symbol species_2; in default; initial 0; CHEBI:87999
- HGD: symbol species_3; in default; initial 0; UniProt Q93099 HGD. AKA Homogentisate 1,2-dioxygenase
- BH2: symbol species_4; in default; initial 0; CHEBI:15642. AKA dihydrobiopterin
- fumarylacetoacetate: symbol species_5; in default; initial 0; HMDB HMDB0062563. AKA 4-fumarylacetoacetate
- Tyrosinaemia Type I: symbol species_6; in default; initial 0; OMIM:276700. AKA Fumarylacetoacetase deficiency, TT1
- Porphobilinogen: symbol species_7; in default; initial 0; CHEBI:17381
- Succinylacetone: symbol species_8; in default; initial 0; CHEBI:87897
- mutated HPD: symbol species_9; in default; initial 0; UniProt A0A0B4J1R4 HPD. HPD gene, with mutation p.Asn241Ser, leading to a change in function in the protein. Another mutation found to be linked to hawkinsiburia: A heterozygous missense mutation: Ala to Thr change at codon 33 (A33T) [PMID:11073718] AKA 4-hydroxyphenylpyruvate dioxygenase
- FAH: symbol species_10; in default; initial 0; UniProt P16930 FAH. AKA Fumarylacetoacetase
- Thiols: symbol species_11; in default; initial 0; CHEBI:29256
- Fumarate: symbol species_12; in default; initial 0; CHEBI:29806
- GSTZ1: symbol species_13; in default; initial 0; UniProt O43708 GSTZ1
- Ammonia: symbol species_14; in default; initial 0; CHEBI:16134
- Cinnamic acid: symbol species_15; in default; initial 0; CHEBI:27386
- 4-OH-phenylpyruvate: symbol species_16; in default; initial 0; CHEBI:36242. aka 4-Hydroxyphenylpyruvate
- Hawkinsinuria : symbol species_17; in default; initial 0; OMIM:140350. AKA 4-hydroxyphenylpyruvate dioxygenase change of function; HAWK
- Tyrosinaemia Type II: symbol species_18; in default; initial 0; OMIM:276600. AKA Tyrosine aminotransferase deficiency; TT2
- Homogentisate: symbol species_19; in default; initial 0; CHEBI:16169
- 4-OH-phenyllactate: symbol species_20; in default; initial 0; CHEBI:36659. aka p-Hydroxyphenyllactate
- Phenylalanine: symbol species_21; in default; initial 0; CHEBI:17295. AKA L-phenylalanine
- BH4: symbol species_22; in default; initial 0; CHEBI:59560. AKA tetrahydrobiopterin
- Hawkinsin: symbol species_23; in default; initial 0; PubChem 173909. aka 2-cystenyl-1,4-dihydroxycyclohexenylacetate
- TAT: symbol species_24; in default; initial 0; UniProt P17735 TAT. aka Tyrosine aminotransferase
- HPD: symbol species_25; in default; initial 0; UniProt P32754 HPD. HPD gene, without mutation AKA 4-hydroxyphenylpyruvate dioxygenase
- 5-Aminolevulinate: symbol species_26; in default; initial 0; CHEBI:17549
- quinol acetate: symbol species_27; in default; initial 0; CHEBI:31128. This compound is annotated with an example for quinol acetate (4-hydroxyphenyl acetate).
- 4-OH-phenylacetate: symbol species_28; in default; initial 0; CHEBI:18101. AKA 4-Hydroxyphenylacetate
- L-tyrosine: symbol species_29; in default; initial 0; CHEBI:58315
- Acetoacetate: symbol species_30; in default; initial 0; CHEBI:13705
- TcTAL: symbol species_31; in default; initial 0; UniProt U5TV35. Species: Trichosporon cutaneum
- bf9b2: symbol species_32; in default; initial 0
- Coumaric acid: symbol species_33; in default; initial 0; CHEBI:36090
- PAL: symbol species_34; in default; initial 0; EC 4.3.1.25. PAL enzymes have side activity towards L-Tyr, mostly from fungi and monocotylic plants.
- Alkaptonuria: symbol species_35; in default; initial 0; OMIM:203500. AKA Homogentisate 1,2-dioxygenase deficiency
- RgPAL: symbol species_36; in default; initial 0; UniProt Q2VMT1. Species: Rhodotorula glutinis
- Tyrosinaemia Type III: symbol species_37; in default; initial 0; OMIM:276710. aka 4-hydroxyphenylpyruvate dioxygenase deficiency; TT3
- [CO2]: symbol species_38; initial 0; CHEBI:16526
- NTBC: symbol species_39; in default; initial 0; CHEBI:50378. AKA nitisone
- Maleylacetoacetate
isomerase decifiency: symbol species_40; in default; initial 0; OMIM:617596. AKA MAAI "Reported patients are without symptoms, signs being found with mildly increased SA concentrations at newborn screen- ing for TT1. These patients do not seem to need treatment"

Reactions
1. f0bec (biochemical reaction): 4-OH-phenylpyruvate => 4-OH-phenyllactate
2. id4da77879 (biochemical reaction): 4-OH-phenylpyruvate => quinol acetate + Hawkinsinuria 
   catalyst: mutated HPD
   PMID 17560158, PMID 20677779
   Change in reaction mechanism from 4-hydroxyphenylpyruvate froming quinol iso homogentisate.
3. fba06 (biochemical reaction): 4-OH-phenylpyruvate => Homogentisate + Tyrosinaemia Type III
   catalyst: HPD
   complete inhibitor: NTBC
   rhea 16190
4. e8cb2 (biochemical reaction): 4-OH-phenylpyruvate => L-tyrosine
5. id2d081282 (biochemical reaction): L-tyrosine => Coumaric acid + Ammonia
   catalysts: TAL, TcTAL
   rhea 24907, PMID 31992763
6. d18df (biochemical reaction): 5-Aminolevulinate => Porphobilinogen
   complete inhibitor: Succinylacetone
7. a08ed (biochemical reaction): 4-OH-phenylacetate => 4-OH-phenylpyruvate
8. ed4ff (biochemical reaction): L-tyrosine => 4-OH-phenylpyruvate + Tyrosinaemia Type II
   catalyst: TAT
   rhea 15094
9. f5c66 (biochemical reaction): Succinylacetoacetate => Succinylacetone + [CO2]
10. e1078 (biochemical reaction): Maleylacetoacetate => fumarylacetoacetate + Maleylacetoacetate
isomerase decifiency
   catalyst: GSTZ1
11. fe910 (biochemical reaction): Maleylacetoacetate => Succinylacetoacetate
12. idb6057e08 (biochemical reaction): Phenylalanine + BH4 => L-tyrosine + BH2
   rhea 20274
13. eb8f8 (biochemical reaction): fumarylacetoacetate => Succinylacetoacetate
14. c9c1d (biochemical reaction): Homogentisate => Maleylacetoacetate + Alkaptonuria
   catalyst: HGD
   rhea 15450
15. fa2d9 (biochemical reaction): 4-OH-phenylpyruvate => 4-OH-phenylacetate
16. d001c (biochemical reaction): 4-OH-phenyllactate => 4-OH-phenylpyruvate
17. id73a70182 (biochemical reaction): Phenylalanine => Cinnamic acid + Ammonia
   catalysts: RgPAL, PAL
   rhea 21385, PMID 31992763
18. dea65 (biochemical reaction): fumarylacetoacetate => bf9b2 + Tyrosinaemia Type I
   catalyst: FAH
   rhea 10245
19. id6c8de097 (biochemical reaction): quinol acetate + Thiols => Hawkinsin
   PMID 20677779